African swine fever virus prenyltransferase
KEGG ortholog K26648
